U4/U6.U5 tri-snRNP-associated protein 2
KEGG ortholog K12847
Symbol: USP39, SAD1

Pathways:
- Spliceosome (map03040)

Functional classification:
- KEGG Orthology (KO) > Brite Hierarchies > Protein families: genetic information processing > Spliceosome
- Spliceosome > Complex B > U4/U6.U5 tri-snRNP components > U4/U6.U5 tri-snRNP specific factors

Genes in model organisms:
- Homo sapiens (human): USP39
- Mus musculus (house mouse): Usp39
- Drosophila melanogaster (fruit fly): Usp39
- Caenorhabditis elegans (nematode): usp-39
- Saccharomyces cerevisiae (budding yeast): SAD1
- Arabidopsis thaliana (thale cress): AT4G22285, AT4G22350, AT4G22410
- Rattus norvegicus (rat): Usp39
- Danio rerio (zebrafish): usp39
- Schizosaccharomyces pombe (fission yeast): ubp10
- Oryza sativa japonica (Japanese rice): 4347019

References:
- Makarova OV et al. The 65 and 110 kDa SR-related proteins of the U4/U6.U5 tri-snRNP are essential for the assembly of mature spliceosomes. EMBO J 20:2553-63 (2001) doi:10.1093/emboj/20.10.2553
